a hexanoyl-[acp domain within a fatty acid synthase] (cpd48763) in ModelSEED biochemistry

formula C20H36N3O9PR2S, charge 0; SMILES *[NH2+][C@@H](COP(=O)([O-])OCC(C)(C)[C@@H](O)C(=O)NCCC(=O)NCCSC(=O)CCCCC)C(*)=O

MetaCyc Hexanoyl-TYPE-I-FAS-ACPs

Consumed in:
- H+ + Malonyl-CoA + a hexanoyl-[acp domain within a fatty acid synthase] <=> CoA + CO2 + a 3-oxooctanoyl-[acp domain within a fatty acid synthase] (rxn57623)
- NADP + a hexanoyl-[acp domain within a fatty acid synthase] <=> NADPH + H+ + a (2E)-hex-2-enoyl-[acp domain within a fatty acid synthase] (rxn58244)